EC 6.3.1.13: L-cysteine:1D-myo-inositol 2-amino-2-deoxy-alpha-D-glucopyranoside ligase

Other names: MshC ligase; mycothiol ligase
Class: Ligases (EC 6.-.-.-) > Forming carbon-nitrogen bonds (EC 6.3.-.-) > Acid--ammonia (or amine) ligases (amide synthases) (EC 6.3.1.-)
Reaction catalysed:
- 1D-myo-inositol 2-amino-2-deoxy-alpha-D-glucopyranoside + L-cysteine + ATP = 1D-myo-inositol 2-(L-cysteinylamino)-2-deoxy-alpha-D-glucopyranoside + AMP + diphosphate + H(+)
Rhea reactions: 1D-myo-inositol 2-amino-2-deoxy-alpha-D-glucopyranoside + L-cysteine + ATP = 1D-myo-inositol 2-(L-cysteinylamino)-2-deoxy-alpha-D-glucopyranoside + AMP + diphosphate + H(+) (RHEA:26176)
Comments:
- This enzyme is a key enzyme in the biosynthesis of mycothiol, a small molecular weight thiol found in Mycobacteria spp. and other actinomycetes.
- Mycothiol plays a fundamental role in these organisms by helping to provide protection from the effects of reactive oxygen species and electrophiles, including many antibiotics.
- The enzyme may represent a novel target for new classes of antituberculars.
- Formerly EC 6.1.1.n1.
Cofactors recorded on its proteins: Zn(2+) (81)

Swiss-Prot proteins (81 in 79 organisms):
- Acidothermus cellulolyticus (strain ATCC 43068 / DSM 8971 / 11B): mshC (A0LU34)
- Actinosynnema mirum (strain ATCC 29888 / DSM 43827 / JCM 3225 / NBRC 14064 / NCIMB 13271 / NRRL B-12336 / IMRU 3971 / 101): mshC (C6WIA0)
- Arthrobacter sp. (strain FB24): mshC (A0JWX8)
- Beutenbergia cavernae (strain ATCC BAA-8 / DSM 12333 / CCUG 43141 / JCM 11478 / NBRC 16432 / NCIMB 13614 / HKI 0122): mshC (C5BVB1)
- Brachybacterium faecium (strain ATCC 43885 / DSM 4810 / JCM 11609 / LMG 19847 / NBRC 14762 / NCIMB 9860 / 6-10): mshC (C7MCZ4)
- Catenulispora acidiphila (strain DSM 44928 / JCM 14897 / NBRC 102108 / NRRL B-24433 / ID139908): mshC (C7Q9B2)
- Cellulomonas flavigena (strain ATCC 482 / DSM 20109 / BCRC 11376 / JCM 18109 / NBRC 3775 / NCIMB 8073 / NRS 134): mshC (D5UFA8)
- Clavibacter michiganensis subsp. michiganensis (strain NCPPB 382): mshC (A5CRN7)
- Clavibacter sepedonicus (Clavibacter michiganensis subsp. sepedonicus): mshC (B0RC50)
- Corynebacterium aurimucosum (strain ATCC 700975 / DSM 44827 / CIP 107346 / CN-1) (Corynebacterium nigricans): mshC (C3PG89)
- Corynebacterium diphtheriae (strain ATCC 700971 / NCTC 13129 / Biotype gravis): mshC (Q6NH81)
- Corynebacterium efficiens (strain DSM 44549 / YS-314 / AJ 12310 / JCM 11189 / NBRC 100395): mshC (Q8FTD0)
- Corynebacterium glutamicum (strain ATCC 13032 / DSM 20300 / JCM 1318 / BCRC 11384 / CCUG 27702 / LMG 3730 / NBRC 12168 / NCIMB 10025 / NRRL B-2784 / 534): mshC (Q8NQC4)
- Corynebacterium glutamicum (strain R): mshC (A4QEA0)
- Corynebacterium jeikeium (strain K411): mshC1 (Q4JXD7), mshC2 (Q4JVN7)
- Corynebacterium kroppenstedtii (strain DSM 44385 / JCM 11950 / CIP 105744 / CCUG 35717): mshC (C4LIL9)
- Corynebacterium striatum: mshC (Q9FB57)
- Corynebacterium urealyticum (strain ATCC 43042 / DSM 7109): mshC1 (B1VEQ2), mshC2 (B1VDU4)
- Frankia alni (strain DSM 45986 / CECT 9034 / ACN14a): mshC (Q0RLV2)
- Frankia casuarinae (strain DSM 45818 / CECT 9043 / HFP020203 / CcI3): mshC (Q2J9N8)
- Geodermatophilus obscurus (strain ATCC 25078 / DSM 43160 / JCM 3152 / CCUG 61914 / KCC A-0152 / KCTC 9177 / NBRC 13315 / NRRL B-3577 / G-20): mshC (D2S6C9)
- Gordonia bronchialis (strain ATCC 25592 / DSM 43247 / BCRC 13721 / JCM 3198 / KCTC 3076 / NBRC 16047 / NCTC 10667) (Rhodococcus bronchialis): mshC (D0LDR0)
- Jonesia denitrificans (strain ATCC 14870 / DSM 20603 / BCRC 15368 / CIP 55.134 / JCM 11481 / NBRC 15587 / NCTC 10816 / Prevot 55134) (Listeria denitrificans): mshC (C7R3Z4)
- Kineococcus radiotolerans (strain ATCC BAA-149 / DSM 14245 / SRS30216): mshC (A6W933)
- Kocuria rhizophila (strain ATCC 9341 / DSM 348 / NBRC 103217 / DC2201): mshC (B2GIP6)
- Kribbella flavida (strain DSM 17836 / JCM 10339 / NBRC 14399): mshC (D2PPT3)
- Kytococcus sedentarius (strain ATCC 14392 / DSM 20547 / JCM 11482 / CCUG 33030 / NBRC 15357 / NCTC 11040 / CCM 314 / 541) (Micrococcus sedentarius): mshC (C7NHQ9)
- Micrococcus luteus (strain ATCC 4698 / DSM 20030 / JCM 1464 / CCM 169 / CCUG 5858 / IAM 1056 / NBRC 3333 / NCIMB 9278 / NCTC 2665 / VKM Ac-2230) (Micrococcus lysodeikticus): mshC (C5CBT9)
- Mycobacterium avium (strain 104): mshC (A0QF76)
- Mycobacterium bovis (strain ATCC BAA-935 / AF2122/97): mshC (P67018)
- Mycobacterium bovis (strain BCG / Pasteur 1173P2): mshC (A1KKH3)
- Mycobacterium bovis (strain BCG / Tokyo 172 / ATCC 35737 / TMC 1019): mshC (C1AQ46)
- Mycobacterium leprae (strain Br4923): mshC (B8ZRD9)
- Mycobacterium leprae (strain TN): mshC (Q49784)
- Mycobacterium marinum (strain ATCC BAA-535 / M): mshC (B2HFY1)
- Mycobacterium sp. (strain JLS): mshC (A3Q1B7)
- Mycobacterium sp. (strain KMS): mshC (A1UHV1)
- Mycobacterium sp. (strain MCS): mshC (Q1B774)
- Mycobacterium tuberculosis (strain ATCC 25177 / H37Ra): mshC (A5U4F6)
- Mycobacterium tuberculosis (strain ATCC 25618 / H37Rv): mshC (P9WJM9)
- Mycobacterium tuberculosis (strain CDC 1551 / Oshkosh): mshC (P9WJM8)
- Mycobacterium tuberculosis (strain F11): mshC (A5WPA3)
- Mycobacterium tuberculosis (strain KZN 1435 / MDR): mshC (C6DPT0)
- Mycobacterium ulcerans (strain Agy99): mshC (A0PQV5)
- Mycobacteroides abscessus (strain ATCC 19977 / DSM 44196 / CCUG 20993 / CIP 104536 / JCM 13569 / NCTC 13031 / TMC 1543 / L948) (Mycobacterium abscessus): mshC (B1MPE6)
- Mycolicibacterium gilvum (strain PYR-GCK) (Mycobacterium gilvum (strain PYR-GCK)): mshC (A4TB85)
- Mycolicibacterium paratuberculosis (strain ATCC BAA-968 / K-10) (Mycobacterium paratuberculosis): mshC (Q73YS9)
- Mycolicibacterium smegmatis (strain ATCC 700084 / mc(2)155) (Mycobacterium smegmatis): mshC (A0QZY0)
- Mycolicibacterium vanbaalenii (strain DSM 7251 / JCM 13017 / BCRC 16820 / KCTC 9966 / NRRL B-24157 / PYR-1) (Mycobacterium vanbaalenii): mshC (A1TAS3)
- Nakamurella multipartita (strain ATCC 700099 / DSM 44233 / CIP 104796 / JCM 9543 / NBRC 105858 / Y-104) (Microsphaera multipartita): mshC (C8X8S1)
- Nocardia farcinica (strain IFM 10152): mshC (Q5YVL0)
- Nocardioides sp. (strain ATCC BAA-499 / JS614): mshC (A1SJZ6)
- Nocardiopsis dassonvillei (strain ATCC 23218 / DSM 43111 / CIP 107115 / JCM 7437 / KCTC 9190 / NBRC 14626 / NCTC 10488 / NRRL B-5397 / IMRU 509) (Actinomadura dassonvillei): mshC (D7B412)
- Paenarthrobacter aurescens (strain TC1): mshC (A1R6P9)
- Parafrankia sp. (strain EAN1pec): mshC (A8LH67)
- Pseudarthrobacter chlorophenolicus (strain ATCC 700700 / DSM 12829 / CIP 107037 / JCM 12360 / KCTC 9906 / NCIMB 13794 / A6) (Arthrobacter chlorophenolicus): mshC (B8H8K8)
- Renibacterium salmoninarum (strain ATCC 33209 / DSM 20767 / JCM 11484 / NBRC 15589 / NCIMB 2235): mshC (A9WSI9)
- Rhodococcus erythropolis (strain PR4 / NBRC 100887): mshC (C0ZZW9)
- Rhodococcus jostii (strain RHA1): mshC (Q0SIC6)
- Rhodococcus opacus (strain B4): mshC (C1ASS8)
- Rothia mucilaginosa (strain DY-18) (Stomatococcus mucilaginosus): mshC (D2NT85)
- Saccharomonospora viridis (strain ATCC 15386 / DSM 43017 / JCM 3036 / CCUG 5913 / NBRC 12207 / NCIMB 9602 / P101) (Thermoactinomyces viridis): mshC (C7MWX8)
- Saccharopolyspora erythraea (strain ATCC 11635 / DSM 40517 / JCM 4748 / NBRC 13426 / NCIMB 8594 / NRRL 2338): mshC (A4FBV6)
- Salinispora arenicola (strain CNS-205): mshC (A8M264)
- Salinispora tropica (strain ATCC BAA-916 / DSM 44818 / JCM 13857 / NBRC 105044 / CNB-440): mshC (A4X6W9)
- Sanguibacter keddieii (strain ATCC 51767 / DSM 10542 / NCFB 3025 / ST-74): mshC (D1BHU9)
- Segniliparus rotundus (strain ATCC BAA-972 / CDC 1076 / CIP 108378 / DSM 44985 / JCM 13578): mshC (D6ZFG9)
- Stackebrandtia nassauensis (strain DSM 44728 / CIP 108903 / NRRL B-16338 / NBRC 102104 / LLR-40K-21): mshC (D3Q598)
- Streptomyces avermitilis (strain ATCC 31267 / DSM 46492 / JCM 5070 / NBRC 14893 / NCIMB 12804 / NRRL 8165 / MA-4680): mshC (Q828M2)
- Streptomyces bingchenggensis (strain BCW-1): mshC (D7BSS4)
- Streptomyces coelicolor (strain ATCC BAA-471 / A3(2) / M145): mshC (Q9ADA4)
- Streptomyces griseus subsp. griseus (strain JCM 4626 / CBS 651.72 / NBRC 13350 / KCC S-0626 / ISP 5235): mshC (B1W2Y7)
- Streptomyces scabiei (strain 87.22): mshC (C9Z2Z3)
- Streptosporangium roseum (strain ATCC 12428 / DSM 43021 / JCM 3005 / KCTC 9067 / NCIMB 10171 / NRRL 2505 / NI 9100): mshC (D2AU10)
- Thermobifida fusca (strain YX): mshC (Q47NV4)
- Thermobispora bispora (strain ATCC 19993 / DSM 43833 / CBS 139.67 / JCM 10125 / KCTC 9307 / NBRC 14880 / R51): mshC (D6Y1N8)
- Thermomonospora curvata (strain ATCC 19995 / DSM 43183 / JCM 3096 / KCTC 9072 / NBRC 15933 / NCIMB 10081 / Henssen B9): mshC (D1A2Q5)
- Tsukamurella paurometabola (strain ATCC 8368 / DSM 20162 / CCUG 35730 / CIP 100753 / JCM 10117 / KCTC 9821 / NBRC 16120 / NCIMB 702349 / NCTC 13040) (Corynebacterium paurometabolum): mshC (D5UPJ5)
- Xylanimonas cellulosilytica (strain DSM 15894 / JCM 12276 / CECT 5975 / KCTC 9989 / LMG 20990 / NBRC 107835 / XIL07): mshC (D1BS17)
